# Valaciclovir (INN)
KEGG drug D08664
Also called: Valacyclovir; Valtrex (TN)

Properties:
  Formula: C13H20N6O4
  Exact mass: 324.1546
  Mol weight: 324.34

Efficacy:
  Antiviral, DNA polymerase inhibitor

Targets:
  Herpesvirus DNA polymerase

Pathways of the targets:
  Viral replication (ko03240)

Class:
  Antiviral
  DG02840  Anti-herpesvirus agent

Classification:
  Anatomical Therapeutic Chemical (ATC) classification > J ANTIINFECTIVES FOR SYSTEMIC USE > J05 ANTIVIRALS FOR SYSTEMIC USE > J05A DIRECT ACTING ANTIVIRALS > J05AB Nucleosides and nucleotides excl. reverse transcriptase inhibitors > J05AB11 Valaciclovir
  Drug groups > Antiviral > DG02840  Anti-herpesvirus agent > DG00647  Valaciclovir
  Antimicrobials > Antivirals > Genome replication inhibitor > Herpesvirus DNA polymerase inhibitor
  Prodrugs [br08324.html]

Comment:
  Active form of prodrug: Acyclovir
  ATC code: J05AB11
  Chemical structure group: DG00647
  Product (DG00647): D00398<JP/US> D10518<JP/US>

Cross-references:
  CAS: 124832-26-4
  PubChem: 96025347
  PDB-CCD: TXC[PDBj]
  LigandBox: D08664
  J-GLOBAL: J480.132F
